Gene cluster studied by experiment.
Organism: Streptococcus mutans
Genome: CP007016.1, 1487974-1492885
Loci: SMUFR_1357-SMUFR_1359
Evidence: Western Blot, enzyme activity assay, thin layer chromatography
PMID: 23930155

Genes in order:

SMUFR_1357, 1-2277 (-): CAZyme, GT35
SMUFR_1358, 2249-3778 (-): CAZyme, GH77
SMUFR_1359, 3893-4912 (-): transcription factor, LacI,DBD-SUPERFAMILY + 0036955

The entry described above is starch degradation locus of Streptococcus mutans (PUL0589).